Reaction: H2O + Arabinotriose <-> L-Arabinose + Arabinobiose (SABIO-RK)

Bacillus subtilis: alpha-N-arabinofuranosidase (EC 3.2.1.55), abfA (P94531). Source: Two distinct arabinofuranosidases contribute to arabino-oligosaccharide degradation in Bacillus subtilis (PMID 18757805).
  - Arabinotriose + H2O => Arabinobiose + L-Arabinose; recombinant; pH 6.6, 37 °C; kcat/Km(Arabinotriose) 8e+04 M^-1 s^-1, kcat 88 ± 5.7 s^-1, Km(Arabinotriose) 0.0011 ± 8e-05 M
Bacillus subtilis: alpha-N-arabinofuranosidase (EC 3.2.1.55), abf2 (P94552). Source: Two distinct arabinofuranosidases contribute to arabino-oligosaccharide degradation in Bacillus subtilis (PMID 18757805).
  - H2O + Arabinotriose => L-Arabinose + Arabinobiose; recombinant; pH 6.6, 37 °C; kcat/Km(Arabinotriose) 290 M^-1 s^-1, Km(Arabinotriose) 0.0025 ± 0.0002 M, kcat 0.75 ± 0.005 s^-1